Larocque2014 - Clostridium metabolic network reconstruction (BioModels MODEL1407050000): genome-scale metabolic model of Clostridioides difficile 630

The model has 1217 reactions, 1757 metabolites and 0 genes. Metabolites by compartment: cytosol 1520, boundary 119, extracellular 118.

Subsystems (reactions, genes):
- Reactions with no subsystem: 128, 0
- Secretion: 117, 0
- Pyrimidine metabolism: 76, 0
- Purine metabolism: 74, 0
- Exchange: 61, 0
- Vitamin B12 and protoheme metabolism: 40, 0
- ATP-driven transport: 39, 0
- secondary transporters: 38, 0
- Transport of unknown mechanism: 35, 0
- Alanine, aspartate and glutamate metabolism: 28, 0
- Cysteine and methionine metabolism: 28, 0
- Fructose and mannose metabolism: 26, 0
- Glycolysis / Gluconeogenesis: 26, 0
- Pyruvate metabolism: 26, 0
- Glycine, serine and threonine metabolism: 25, 0
- Butanoate metabolism: 21, 0
- Pentose phosphate pathway: 21, 0
- Pantothenate and CoA biosynthesis: 19, 0
- Phenylalanine, tyrosine and tryptophan biosynthesis: 19, 0
- Terpenoid backbone biosynthesis: 19, 0
- Nicotinate and nicotinamide metabolism: 18, 0
- Valine, leucine and isoleucine metabolism: 18, 0
- PEP-dependent transporter: 17, 0
- Arginine and proline metabolism: 16, 0
- One carbon pool by folate: 15, 0
- Starch and sucrose metabolism: 15, 0
- Thiamine metabolism: 15, 0
- Amino sugar and nucleotide sugar metabolism: 14, 0
- Glycerolipid metabolism: 14, 0
- Lysine biosynthesis: 12, 0
- Stickland reaction: 12, 0
- Folate biosynthesis: 11, 0
- Galactose metabolism: 11, 0
- Glyoxylate and dicarboxylate metabolism: 11, 0
- Histidine metabolism: 11, 0
- Riboflavin metabolism: 11, 0
- Citrate cycle (TCA cycle): 10, 0
- Glycerophospholipid metabolism: 10, 0
- Pentose and glucuronate interconversions: 10, 0
- Phosphonate and phosphate metabolism: 10, 0
- Ubiquinone and other terpenoid-quinone biosynthesis: 10, 0
- Biomass Equation: 8, 0
- Oxidoreduction of electron transfer metabolites: 8, 0
- Fatty acid degradation: 7, 0
- Sulfite metabolism: 7, 0
- Vitamin B6 metabolism: 7, 0
- Channel-type facilitator: 6, 0
- Leucine Fermentation: 6, 0
- Lysine degradation: 6, 0
- Nitrite metabolism: 6, 0
- Teichoic acid biosynthesis: 6, 0
- diffusion: 6, 0
- D-Arginine and D-ornithine metabolism: 5, 0
- ATP driven transport: 1, 0
- Stickland Reaction: 1, 0

Biomass reaction Biomass Reaction: 40 H2O + 40 ATP + 0.4 protein + 0.12 ribonucleic acid + 0.03 deoxyribonucleic acid + 0.07 lipid + 0.24 Cell Wall + 0.14 Solute Pools => 40 phosphate + 40 ADP + Biomass